BSP1 (SGD:S000006375)
Organism: Saccharomyces cerevisiae S288C
Type: Gene Ontology causal activity model

Annotated activities:
- BSP1 acts in actin cortical patch localization [mutant phenotype: PMID 12606027]
- BSP1 has protein-macromolecule adaptor activity [direct assay: PMID 12606027]
Other statements:
- BSP1 (located in actin cortical patch) [direct assay: PMID 12606027]
- BSP1 (located in cellular bud neck) [direct assay: PMID 12606027]
- BSP1 (located in cellular bud tip) [direct assay: PMID 12606027]
- BSP1 (located in mating projection tip) [high throughput direct assay: PMID 19053807]
- BSP1 (located in membrane) [direct assay: PMID 12606027]